Organism: Geobacter sulfurreducens (strain ATCC 51573 / DSM 12127 / PCA)

Member: Glycogen synthase 1, gene glgA1 (GSU1023), UniProt Q74ED9, EC 2.4.1.21
  [(1->4)-alpha-D-glucosyl](n) + ADP-alpha-D-glucose = [(1->4)-alpha-D-glucosyl](n+1) + ADP + H(+) [RHEA:18189]
  Function: Synthesizes alpha-1,4-glucan chains using ADP-glucose.
  Evidence for the pathway: by sequence model
Member: Glycogen synthase 2, gene glgA2 (GSU3257), UniProt Q747K8, EC 2.4.1.21
  [(1->4)-alpha-D-glucosyl](n) + ADP-alpha-D-glucose = [(1->4)-alpha-D-glucosyl](n+1) + ADP + H(+) [RHEA:18189]
  Function: Synthesizes alpha-1,4-glucan chains using ADP-glucose.
  Evidence for the pathway: by sequence model

Pathway: glycogen biosynthesis (glycan biosynthesis) in Geobacter sulfurreducens (strain ATCC 51573 / DSM 12127 / PCA).
